Text mining of the figure suggests these Homo sapiens genes: TCEA1

Caption: The protein abundance changes in the network of phenylpropanoid metabolism. S1, S2, S3 indicates the developmental stages of sporogonium, early microsporocyte and meiosis during microsporogenesis according to the length of floral bud, respectively. Enriched Pathways involved in phenylpropanoid metabolism were denoted as Ko group with color boxes: ko00020 (Citrate cycle), ko00130 (Ubiquinone and other terpenoid-quinone biosynthesis), ko00195 (Photosynthesis), ko00360 (Phenylalanine metabolism), ko00400 (Phenylalanine, tyrosine and tryptophan biosynthesis), ko00940 (Phenylpropanoid biosynthesis), ko00941 (Flavonoid biosynthesis), ko00945 (Stilbenoid, diarylheptanoid and gingerol biosynthesis). Abundance changes of hit DEPs in the pathways were showed with red (up-regulated) and green (down-regulated) heat map when compared between MT and WT in each stage. Numbers 1–7 refer to the product generated from each relevant pathway
Paper: Seedless mutant ‘Wuzi Ougan’ (Citrus suavissima Hort. ex Tanaka ‘seedless’) and the wild type were compared by iTRAQ-based quantitative proteomics and integratedly analyzed with transcriptome to improve understanding of male sterility. Chi Zhang, et al. BMC Genet. 2018;19:106. PMC6245639, F6
Pathway figure: The protein abundance changes in the network of phenylpropanoid metabolism
